Prime and Bond NT
Homo sapiens, Comparative Toxicogenomics Database, MeSH C425843

Prime and Bond NT results in increased expression of mRNA:
- PTGS2 (PMID 15264312)

Prime and Bond NT results in increased expression of protein:
- PTGS2 (PMID 15264312)
